Pathway: Amino-acid metabolism
Organism: Enterococcus faecalis (strain ATCC 700802 / V583)

Class: Amino-acid metabolism

Member: L-tyrosine decarboxylase, gene tdc (EF_0634), UniProt Q838D6, EC 4.1.1.25, 4.1.1.-
  L-tyrosine + H(+) => tyramine + CO2 [RHEA:14345] PMID:30659181, PMID:25529314
  L-dopa + H(+) => dopamine + CO2 [RHEA:12272] PMID:30659181
  Cofactors: pyridoxal 5'-phosphate
  Regulation: Levodopa decarboxylation is not inhibited by carbidopa, benserazide, and methyldopa, that are three human L-dopa decarboxylase inhibitors.
  Function: Catalyzes the decarboxylation of L-tyrosine to produce tyramine (PubMed:30659181). Plays a role in acid resistance since tyramine production via tyrosine decarboxylation appears to provide a cytosolic pH maintenance mechanism that helps the bacterium cope with acid stress such as that encountered in gastrointestinal tract (GIT) environments. Therefore, may contribute to the colonization of the human GIT by E.faecalis (PubMed:25529314).
  Function: Also involved in drug metabolism, being able to catalyze decarboxylation of levodopa (L-dopa) to dopamine. In gut microbiota this enzyme is in fact exclusively responsible for the decarboxylation of levodopa, and thus reduces in situ levels of levodopa in the treatment of Parkinson's disease. It was shown that abundance of bacterial tyrosine decarboxylase in the proximal small intestine - the primary site of levodopa absorption - contributes to interindividual variation in drug efficacy and can explain the requirement for an increased dosage regimen of levodopa treatment in Parkinson's disease patients.
  Evidence for the pathway: experimental (PMID:25529314)
